Reaction: NADH (MNXM10) + All-trans-Phytofluene (MNXM147288) = all-trans-phytoene (MNXM1370263) + NAD(+) (MNXM8)
Not balanced or not checked.
Compounds:
- NADH (MNXM10; chebi:57945), C21H27N7O14P2, charge -2, SMILES NC(=O)C1=CN([C@@H]2O[C@H](COP(=O)([O-])OP(=O)([O-])OC[C@H]3O[C@@H](N4C=NC5=C4N=CN=C5N)[C@H](O)[C@@H]3O)[C@@H](O)[C@H]2O)C=CC1
- All-trans-Phytofluene (MNXM147288; biggM:phytof)
- all-trans-phytoene (MNXM1370263; chebi:8191), C40H64, charge 0, SMILES CC(C)=CCC/C(C)=C/CC/C(C)=C/CC/C(C)=C/C=C/C=C(\C)CC/C=C(\C)CC/C=C(\C)CCC=C(C)C
- NAD(+) (MNXM8; chebi:57540), C21H26N7O14P2, charge -1, SMILES NC(=O)C1=CC=C[N+]([C@@H]2O[C@H](COP(=O)([O-])OP(=O)([O-])OC[C@H]3O[C@@H](N4C=NC5=C4N=CN=C5N)[C@H](O)[C@@H]3O)[C@@H](O)[C@H]2O)=C1

The same reaction in each source database:
- BiGG: H+ + Nicotinamide adenine dinucleotide - reduced + All-trans-Phytofluene = Nicotinamide adenine dinucleotide + All-trans-Phytoene

Names: Phytoene dehydrogenase

Source identifiers: BiGG PHYTEDH1
MetaNetX MNXR102653
